EC 1.1.1.42: isocitrate dehydrogenase (NADP+) (BRENDA) (part 2 of 11)
Reaction: isocitrate + NADP+ = 2-oxoglutarate + CO2 + NADPH + H+
kcat in Homo sapiens: 32 s-1 for isocitrate (wild type enzyme, in Bis-Tris buffer, at pH 7.0 and 37°C) [Luna 2020]; 35.4 s-1 for isocitrate (wild type enzyme, in Tris buffer, at pH 7.8 and 37°C) [Luna 2020]; 35.5 s-1 for isocitrate (wild type enzyme, in potassium phosphate buffer, at pH 7.2 and 37°C) [Luna 2020]; 37.6 s-1 for isocitrate (wild type enzyme, in potassium phosphate buffer, at pH 7.5 and 37°C) [Luna 2020]; 38.3 s-1 for isocitrate (wild type enzyme, in Tris buffer, at pH 8.0 and 37°C) [Luna 2020]; 39 s-1 for isocitrate (wild type enzyme, in Tris buffer, at pH 7.2 and 37°C) [Luna 2020]; 39.2 s-1 for isocitrate (wild type enzyme, in potassium phosphate buffer, at pH 8.0 and 37°C) [Luna 2020]; 40 s-1 for isocitrate (wild type enzyme, in potassium phosphate buffer, at pH 7.8 and 37°C) [Luna 2020]; 40.4 s-1 for isocitrate (wild type enzyme, in Tris buffer, at pH 7.5 and 37°C) [Luna 2020]; 42 s-1 for isocitrate (mutant enzyme K217M, in potassium phosphate buffer, at pH 7.5 and 37°C) [Luna 2020]; 0.016 s-1 for 2-oxoglutarate (kcat less than 0.016 s-1 or equal, mutant enzyme H133Q, at pH 7.5 and 37°C) [Avellaneda Matteo 2017]; 0.017 s-1 for 2-oxoglutarate (wild type enzyme, at pH 7.5 and 21°C) [Avellaneda Matteo 2017]; 0.019 s-1 for 2-oxoglutarate (wild type enzyme, at pH 7.5 and 37°C) [Avellaneda Matteo 2017]; 0.019 s-1 for 2-oxoglutarate (kcat less than 0.019 s-1 or equal, mutant enzyme A134D, at pH 7.5 and 37°C) [Avellaneda Matteo 2017]; 0.02 s-1 for 2-oxoglutarate (mutant enzyme A134D, at pH 7.5 and 21°C) [Avellaneda Matteo 2017]; 0.034 s-1 for 2-oxoglutarate (mutant enzyme H133, at pH 7.5 and 21°C) [Avellaneda Matteo 2017]; 0.047 s-1 for isocitrate (mutant enzyme R132N, at pH 7.5 and 37°C) [Avellaneda Matteo 2017]; 0.12 s-1 for isocitrate (mutant enzyme R132H, at pH 7.5 and 21°C) [Avellaneda Matteo 2017]; 0.128 s-1 for 2-oxoglutarate (mutant enzyme R100Q, at pH 7.5 and 21°C) [Avellaneda Matteo 2017]; 0.2 s-1 for isocitrate (mutant enzyme A134D, at pH 7.5 and 21°C) [Avellaneda Matteo 2017]; 0.34 s-1 for 2-oxoglutarate (mutant enzyme R100Q, at pH 7.5 and 37°C) [Avellaneda Matteo 2017]; 0.37 s-1 for 2-oxoglutarate (mutant enzyme R132A, at pH 7.5 and 37°C) [Avellaneda Matteo 2017]; 0.43 s-1 for 2-oxoglutarate (mutant enzyme R132H, at pH 7.5 and 21°C) [Avellaneda Matteo 2017]; 0.45 s-1 for 2-oxoglutarate (mutant enzyme R132G, at pH 7.5 and 21°C) [Avellaneda Matteo 2017]; 0.54 s-1 for 2-oxoglutarate (mutant enzyme R132W, at pH 7.5 and 37°C) [Avellaneda Matteo 2017]
kcat in Homo sapiens: 0.57 s-1 for 2-oxoglutarate (mutant enzyme R132K, at pH 7.5 and 37°C) [Avellaneda Matteo 2017]; 0.79 s-1 for 2-oxoglutarate (mutant enzyme R132N, at pH 7.5 and 37°C) [Avellaneda Matteo 2017]; 0.84 s-1 for 2-oxoglutarate (mutant enzyme R132C, at pH 7.5 and 21°C) [Avellaneda Matteo 2017]; 1 s-1 for isocitrate (mutant enzyme R132G, at pH 7.5 and 21°C) [Avellaneda Matteo 2017]; 1.21 s-1 for isocitrate (mutant enzyme R132W, at pH 7.5 and 37°C) [Avellaneda Matteo 2017]; 1.4 s-1 for isocitrate (mutant enzyme R100Q, at pH 7.5 and 21°C) [Avellaneda Matteo 2017]; 1.59 s-1 for 2-oxoglutarate (mutant enzyme R132G, at pH 7.5 and 37°C) [Avellaneda Matteo 2017]; 1.6 s-1 for 2-oxoglutarate (mutant enzyme R132C, at pH 7.5 and 37°C) [Avellaneda Matteo 2017]; 1.61 s-1 for isocitrate (mutant enzyme R132C, at pH 7.5 and 21°C) [Avellaneda Matteo 2017]; 2.3 s-1 for isocitrate (mutant enzyme A134D, at pH 7.5 and 37°C) [Avellaneda Matteo 2017]; 2.4 s-1 for isocitrate (mutant enzyme R132H, at pH 7.5 and 37°C) [Avellaneda Matteo 2017]; 4.2 s-1 for 2-oxoglutarate (mutant enzyme R132H, at pH 7.5 and 37°C) [Avellaneda Matteo 2017]; 4.4 s-1 for isocitrate (mutant enzyme R132C, at pH 7.5 and 37°C) [Avellaneda Matteo 2017]; 4.7 s-1 for 2-oxoglutarate (mutant enzyme R132Q, at pH 7.5 and 37°C) [Avellaneda Matteo 2017]; 5.6 s-1 for isocitrate (mutant enzyme R100Q, at pH 7.5 and 37°C) [Avellaneda Matteo 2017]; 7.2 s-1 for isocitrate (mutant enzyme R132K, at pH 7.5 and 37°C) [Avellaneda Matteo 2017]; 9.2 s-1 for isocitrate (mutant enzyme R132Q, at pH 7.5 and 37°C) [Avellaneda Matteo 2017]; 9.3 s-1 for isocitrate (mutant enzyme R132G, at pH 7.5 and 37°C) [Avellaneda Matteo 2017]; 9.4 s-1 for isocitrate (mutant enzyme H133Q, at pH 7.5 and 21°C) [Avellaneda Matteo 2017]; 10.4 s-1 for isocitrate (mutant enzyme R132A, at pH 7.5 and 37°C) [Avellaneda Matteo 2017]; 11 s-1 for isocitrate (wild type enzyme, at pH 7.5 and 21°C) [Avellaneda Matteo 2017]; 45 s-1 for isocitrate (mutant enzyme H133Q, at pH 7.5 and 37°C) [Avellaneda Matteo 2017]; 85 s-1 for isocitrate (wild type enzyme, at pH 7.5 and 37°C) [Avellaneda Matteo 2017]; 4.9 s-1 for isocitrate (mutant enzyme K413Q, at pH 8.0 and 37°C) [Smolkova 2020]; 7.9 s-1 for NADP+ (mutant enzyme K413Q, at pH 8.0 and 37°C) [Smolkova 2020]; 15.5 s-1 for isocitrate (wild type enzyme, at pH 8.0 and 37°C) [Smolkova 2020]; 23.5 s-1 for NADP+ (wild type enzyme, at pH 8.0 and 37°C) [Smolkova 2020]
kcat/KM in Homo sapiens: 1 mM-1 s-1 for 2-oxoglutarate (mutant enzyme R132H, in potassium phosphate buffer, at pH 7.5 and 37°C) [Luna 2020]; 1.2 mM-1 s-1 for isocitrate (mutant enzyme D273N, in potassium phosphate buffer, at pH 7.5 and 37°C) [Luna 2020]; 1.3 mM-1 s-1 for isocitrate (mutant enzyme D273S, in potassium phosphate buffer, at pH 7.5 and 37°C) [Luna 2020]; 2.1 mM-1 s-1 for 2-oxoglutarate (wild type enzyme, in potassium phosphate buffer, at pH 7.8 and 37°C) [Luna 2020]; 3.7 mM-1 s-1 for isocitrate (mutant enzyme D273L, in potassium phosphate buffer, at pH 7.5 and 37°C) [Luna 2020]; 4.1 mM-1 s-1 for 2-oxoglutarate (wild type enzyme, in potassium phosphate buffer, at pH 6.5 and 37°C) [Luna 2020]; 5.8 mM-1 s-1 for 2-oxoglutarate (wild type enzyme, in potassium phosphate buffer, at pH 7.0 and 37°C) [Luna 2020]; 6 mM-1 s-1 for 2-oxoglutarate (wild type enzyme, in potassium phosphate buffer, at pH 6.2 and 37°C) [Luna 2020]; 7.5 mM-1 s-1 for 2-oxoglutarate (wild type enzyme, in potassium phosphate buffer, at pH 6.8 and 37°C) [Luna 2020]; 8.3 mM-1 s-1 for 2-oxoglutarate (wild type enzyme, in potassium phosphate buffer, at pH 7.5 and 37°C) [Luna 2020]; 13 mM-1 s-1 for 2-oxoglutarate (wild type enzyme, in Tris buffer, at pH 7.2 and 37°C) [Luna 2020]; 14 mM-1 s-1 for 2-oxoglutarate (wild type enzyme, in potassium phosphate buffer, at pH 7.2 and 37°C) [Luna 2020]; 15 mM-1 s-1 for 2-oxoglutarate (wild type enzyme, in Tris buffer, at pH 7.5 and 37°C) [Luna 2020]; 24 mM-1 s-1 for 2-oxoglutarate (wild type enzyme, in Bis-Tris buffer, at pH 6.8 and 37°C) [Luna 2020]; 27 mM-1 s-1 for 2-oxoglutarate (wild type enzyme, in Bis-Tris buffer, at pH 6.5 and 37°C) [Luna 2020]; 27 mM-1 s-1 for 2-oxoglutarate (wild type enzyme, in Bis-Tris buffer, at pH 7.0 and 37°C) [Luna 2020]; 40 mM-1 s-1 for 2-oxoglutarate (wild type enzyme, in Bis-Tris buffer, at pH 6.2 and 37°C) [Luna 2020]; 115 mM-1 s-1 for isocitrate (mutant enzyme K217Q, in potassium phosphate buffer, at pH 7.5 and 37°C) [Luna 2020]; 280 mM-1 s-1 for isocitrate (mutant enzyme K217M, in potassium phosphate buffer, at pH 7.5 and 37°C) [Luna 2020]; 350 mM-1 s-1 for isocitrate (wild type enzyme, in Tris buffer, at pH 7.2 and 37°C) [Luna 2020]; 430 mM-1 s-1 for isocitrate (wild type enzyme, in Bis-Tris buffer, at pH 7.0 and 37°C) [Luna 2020]; 480 mM-1 s-1 for isocitrate (wild type enzyme, in Bis-Tris buffer, at pH 6.2 and 37°C) [Luna 2020]; 480 mM-1 s-1 for isocitrate (wild type enzyme, in Bis-Tris buffer, at pH 6.5 and 37°C) [Luna 2020]
kcat/KM in Homo sapiens: 590 mM-1 s-1 for isocitrate (wild type enzyme, in potassium phosphate buffer, at pH 7.2 and 37°C) [Luna 2020]; 590 mM-1 s-1 for isocitrate (wild type enzyme, in potassium phosphate buffer, at pH 8.0 and 37°C) [Luna 2020]; 610 mM-1 s-1 for isocitrate (wild type enzyme, in potassium phosphate buffer, at pH 7.8 and 37°C) [Luna 2020]; 620 mM-1 s-1 for isocitrate (wild type enzyme, in potassium phosphate buffer, at pH 7.5 and 37°C) [Luna 2020]; 630 mM-1 s-1 for isocitrate (wild type enzyme, in potassium phosphate buffer, at pH 7.0 and 37°C) [Luna 2020]; 680 mM-1 s-1 for isocitrate (wild type enzyme, in potassium phosphate buffer, at pH 6.5 and 37°C) [Luna 2020]; 690 mM-1 s-1 for isocitrate (wild type enzyme, in potassium phosphate buffer, at pH 6.8 and 37°C) [Luna 2020]; 750 mM-1 s-1 for isocitrate (wild type enzyme, in potassium phosphate buffer, at pH 6.2 and 37°C) [Luna 2020]; 1000 mM-1 s-1 for isocitrate (wild type enzyme, in Tris buffer, at pH 8.0 and 37°C) [Luna 2020]; 1010 mM-1 s-1 for isocitrate (wild type enzyme, in Tris buffer, at pH 7.8 and 37°C) [Luna 2020]; 1400 mM-1 s-1 for isocitrate (wild type enzyme, in Tris buffer, at pH 7.5 and 37°C) [Luna 2020]; 0.013 mM-1 s-1 for 2-oxoglutarate (mutant enzyme R100Q, at pH 7.5 and 21°C) [Avellaneda Matteo 2017]; 0.02 mM-1 s-1 for isocitrate (mutant enzyme R132H, at pH 7.5 and 21°C) [Avellaneda Matteo 2017]; 0.028 mM-1 s-1 for 2-oxoglutarate (mutant enzyme R100Q, at pH 7.5 and 37°C) [Avellaneda Matteo 2017]; 0.031 mM-1 s-1 for isocitrate (mutant enzyme R132N, at pH 7.5 and 37°C) [Avellaneda Matteo 2017]; 0.04 mM-1 s-1 for 2-oxoglutarate (wild type enzyme, at pH 7.5 and 37°C) [Avellaneda Matteo 2017]; 0.074 mM-1 s-1 for isocitrate (mutant enzyme A134D, at pH 7.5 and 21°C) [Avellaneda Matteo 2017]; 0.08 mM-1 s-1 for 2-oxoglutarate (mutant enzyme R132N, at pH 7.5 and 37°C) [Avellaneda Matteo 2017]; 0.16 mM-1 s-1 for isocitrate (mutant enzyme R100Q, at pH 7.5 and 21°C) [Avellaneda Matteo 2017]; 0.24 mM-1 s-1 for 2-oxoglutarate (mutant enzyme R132H, at pH 7.5 and 21°C) [Avellaneda Matteo 2017]; 0.28 mM-1 s-1 for isocitrate (mutant enzyme R132G, at pH 7.5 and 21°C) [Avellaneda Matteo 2017]; 0.29 mM-1 s-1 for isocitrate (mutant enzyme A134D, at pH 7.5 and 37°C) [Avellaneda Matteo 2017]; 0.3 mM-1 s-1 for isocitrate (mutant enzyme R132C, at pH 7.5 and 21°C) [Avellaneda Matteo 2017]; 0.34 mM-1 s-1 for isocitrate (mutant enzyme R132W, at pH 7.5 and 37°C) [Avellaneda Matteo 2017]; 0.54 mM-1 s-1 for isocitrate (mutant enzyme R132C, at pH 7.5 and 37°C) [Avellaneda Matteo 2017]
kcat/KM in Homo sapiens: 0.57 mM-1 s-1 for isocitrate (mutant enzyme R132H, at pH 7.5 and 37°C) [Avellaneda Matteo 2017]; 0.659 mM-1 s-1 for 2-oxoglutarate (mutant enzyme R132W, at pH 7.5 and 37°C) [Avellaneda Matteo 2017]; 0.7 mM-1 s-1 for isocitrate (mutant enzyme R100Q, at pH 7.5 and 37°C) [Avellaneda Matteo 2017]; 0.9 mM-1 s-1 for 2-oxoglutarate (mutant enzyme R132K, at pH 7.5 and 37°C) [Avellaneda Matteo 2017]; 1.3 mM-1 s-1 for isocitrate (mutant enzyme R132G, at pH 7.5 and 37°C) [Avellaneda Matteo 2017]; 1.5 mM-1 s-1 for 2-oxoglutarate (mutant enzyme R132G, at pH 7.5 and 21°C) [Avellaneda Matteo 2017]; 1.8 mM-1 s-1 for isocitrate (mutant enzyme R132A, at pH 7.5 and 37°C) [Avellaneda Matteo 2017]; 2.3 mM-1 s-1 for 2-oxoglutarate (mutant enzyme R132C, at pH 7.5 and 21°C) [Avellaneda Matteo 2017]; 3.4 mM-1 s-1 for 2-oxoglutarate (mutant enzyme R132A, at pH 7.5 and 37°C) [Avellaneda Matteo 2017]; 3.8 mM-1 s-1 for 2-oxoglutarate (mutant enzyme R132H, at pH 7.5 and 37°C) [Avellaneda Matteo 2017]; 4.4 mM-1 s-1 for 2-oxoglutarate (mutant enzyme R132C, at pH 7.5 and 37°C) [Avellaneda Matteo 2017]; 5 mM-1 s-1 for 2-oxoglutarate (mutant enzyme R132G, at pH 7.5 and 37°C) [Avellaneda Matteo 2017]; 7 mM-1 s-1 for isocitrate (mutant enzyme R132K, at pH 7.5 and 37°C) [Avellaneda Matteo 2017]; 12 mM-1 s-1 for isocitrate (mutant enzyme R132Q, at pH 7.5 and 37°C) [Avellaneda Matteo 2017]; 18 mM-1 s-1 for 2-oxoglutarate (mutant enzyme R132Q, at pH 7.5 and 37°C) [Avellaneda Matteo 2017]; 35 mM-1 s-1 for isocitrate (mutant enzyme H133Q, at pH 7.5 and 21°C) [Avellaneda Matteo 2017]; 110 mM-1 s-1 for isocitrate (mutant enzyme H133Q, at pH 7.5 and 37°C) [Avellaneda Matteo 2017]; 390 mM-1 s-1 for isocitrate (wild type enzyme, at pH 7.5 and 37°C) [Avellaneda Matteo 2017]; 730 mM-1 s-1 for isocitrate (wild type enzyme, at pH 7.5 and 21°C) [Avellaneda Matteo 2017]
Function in Homo sapiens: physiological function (elective pressures in the brain environment may specifically favor the cell growth or survival of tumor cells with mutations in IDH1, regardless of primary tumor site) [Lopez 2010]; physiological function (elective pressures in the brain environment may specifically favor the cell growth or survival of tumor cells with mutations in IDH2, regardless of primary tumor site) [Lopez 2010]; knockdown of IDPc expression in HEK293 cells greatly enhances apoptosis induced by cadmium. DNA fragmentation is enhanced in IDPc siRNA-transfected HEK293 cells compared to control cells upon exposure to cadmium [Shin 2010]; siRNA-mediated knockdown of IDPm suppresses hypoxia-induced stimulation of HIF-1alpha protein expression in PC-3 human prostate cancer cells [Kim 2010]; physiological function (the mitochondrial NADP+-dependent isocitrate dehydrogenase controls the mitochondrial redox balance by supplying NADPH for antioxidant systems) [Kil 2010]; physiological function (IDH1 mutation predicts outcome in grade 2, 3, and 4 gliomas) [Sanson 2009]; metabolism (IDH1 is critical in cellular metabolism) [Gross 2010]; physiological function (mutation at R172 in the active site of IDH2 leads to a change in the molecular mechanism of enzyme catalysis, resulting in production and accumulation of elevated 2-hydroxyglutarate in acute myelogenous leukemia. The mutation reduces the affinity for isocitrate, and increases the affinity for NADPH and 2-oxoglutarate, preventing the oxidative decarboxylation of isocitrate to 2-oxoglutarate, and facilitating the conversion of 2-oxoglutarate to 2-hydroxyglutarate) [Gross 2010]; physiological function (mutations at R132 in the active site of IDH1 lead to a change in the molecular mechanism of enzyme catalysis, resulting in production and accumulation of elevated 2-hydroxyglutarate in acute myelogenous leukemia. The mutations reduce the affinity for isocitrate, and increase the affinity for NADPH and 2-oxoglutarate, preventing the oxidative decarboxylation of isocitrate to 2-oxoglutarate, and facilitating the conversion of 2-oxoglutarate to 2-hydroxyglutarate) [Gross 2010]; enzyme mutation R132H is involved in myelodysplastic syndrome [Andrulis 2010]; metabolism (metabolite profiling identifies elevated 2-hydroxyglutarate levels in IDH1 mutant R132H expressing cells compared to wild-type) [Dang 2009]; mutations in the enzyme cytosolic IDH1 at R132 are a common feature of a major subset of primary human brain cancers, especially in grade II-III gliomas and secondary glioblastomas. The mutations result in loss of the enzyme's ability to catalyze conversion of isocitrate to 2-oxoglutarate. Expression of R132H mutant IDH1 results in no measurable production of NADPH from isocitrate, and isocitrate-dependent NADPH production increases with increasing amounts of wild-type enzyme [Dang 2009]
Function in Homo sapiens: all tumors with complete 1p19q codeletion are mutated in the IDH1 or IDH2 gene. Glioma patients having IDH1/IDH2 mutations show inproved median overall survival, different outcomes in WHO grade II and III gliomas according to the 1p19q and IDH1/IDH2 statusses, overview [Labussiere 2010]; heterozygous mutations in the gene encoding IDH1 occur in certain human brain tumors, IDH is a strong factor in the development of gliomas. Tumor-derived IDH1 mutations impair the enzyme's affinity for its substrate and dominantly inhibit wild-type IDH1 activity through the formation of catalytically inactive heterodimers. HIF-1alpha levels are higher in human gliomas harboring an IDH1 mutation than in tumors without a mutation. Rise in HIF-1alpha levels occur, reversible by an 2-oxoglutarate derivative [Zhao 2009]; physiological function (IDH1 regulates HIF-1alpha levels by controlling the level of 2-oxoglutarate. IDH1 appears to function as a tumor suppressor that, when mutationally inactivated, contributes to tumorigenesis in part through induction of the HIF-1 pathway. IDH1 is likely to function as a tumor suppressor gene rather than as an oncogene) [Zhao 2009]; molecular enzyme structure and active site modelling, QM/MM calculations, and structure-function analysis, detailed overview [Neves 2016]; physiological function (the cytosolic homodimeric isocitrate dehydrogenase (hICDH) is involved in the regulation of tumorogenesis) [Neves 2016]; malfunction (autophagic response to ionizing radiation in A-172 glioma cells transfected with small interfering RNA (siRNA) targeting the IDPm gene. Autophagy in A-172 transfectant cells is associated with enhanced autophagolysosome formation and GFP-LC3 punctuation/aggregation. The inhibition of autophagy by chloroquine augments apoptotic cell death of irradiated A-172 cells transfected with IDPm siRNA. The activity of cytosolic NADP+-dependent isocitrate dehydrogenase (IDPc) is not affected by the transfection of IDPm siRNA. The decreased activity caused by knockdown of IDPm siRNA is also observed in U87MG glioma cell line. When cultured A172 cells are treated with gamma-radiation, an increase in cell death is observed, but A172 cells transfected with IDPm siRNA are significantly more sensitive than control cells in this respect) [Kim 2013]; three-dimensional structure modelling, isocitrate substrate docking, overview [Prasad 2014]; physiological function (the enzyme dictates the flow of carbon as part of the Krebs cycle thereby controlling the virulence and biofilm formation) [Prasad 2014]
Function in Homo sapiens: malfunction (two mutant forms (R132H and R132C) of isocitrate dehydrogenase 1 (IDH1) have been associated with a number of cancers including glioblastoma and acute myeloid leukemia. These mutations confer a neomorphic activity of 2-hydroxyglutarate (2-HG) production, and 2-HG has previously been implicated as an oncometabolite. Inhibitors of mutant IDH1 can potentially be used to treat these diseases) [Davis 2014]; physiological function (membranes in cardiolipin-modified liposomes are dehydrated by ICDH binding. Liposomes induce a conformational change in ICDH, indicating that cardiolipin-rich membrane domains can inhibit ICDH activity. Lipid membranes, including cardiolipin molecules, can act as a platform to regulate ICDH-related metabolic pathways such as the tricarboxylic acid cycle and lipid synthesis) [Suga 2016]
Expression in Homo sapiens: transfection of HeLa cells with siRNA leading to decreased activity of IDPm and enhanced susceptibility of the cells to selenite-induced apoptosis, overview [Kil 2010]
Localisation in Homo sapiens: cytosol [Yang 2004, Xu 2004, Lee 2009, Shin 2009, Neves 2016, Prasad 2014, Avellaneda Matteo 2017, Jakob 2018]; mitochondrion [Yang 2004, Kil 2007, Park 2008, Kim 2013, Smolkova 2020]; cytosol (cytosolic isozyme IDPc, subcellular localization study, overview) [Shin 2010]; mitochondrion (mitochondrial NADP+-dependent isocitrate dehydrogenase) [Kim 2010]; mitochondrion (IDPm) [Kil 2010]; cytosol (IDH1) [Gross 2010, Labussiere 2010, Zhao 2009]; mitochondrion (IDH2) [Gross 2010]; peroxisome (IDH1) [Gross 2010, Zhao 2009]; cytosol (isozyme IDH1) [Dang 2009]; mitochondrion (IDH2 and IDH3) [Zhao 2009]; peroxisome [Avellaneda Matteo 2017]
Source tissue in Homo sapiens: heart [Seelig 1978]; U-937 cell [Yang 2004]; HeLa cell (silencing of NADP+-dependent isocitrate dehydrogenase expression in HeLa cells greatly enhances apoptosis induced by heat shock) [Shin 2008]; Hep-G2 cell [Yang 2008]; HeLa cell (sensitizing effect of IDPm siRNA on the apoptotic cell death of HeLa cells) [Kil 2007]; HeLa cell [Park 2008, Kil 2010]; U-937 cell (NADP+-dependent isocitrate dehydrogenase may play an important role in regulating the apoptosis induced by ionizing radiation) [Lee 2007]; HEK-293 cell [Shin 2009, Shin 2010]; B-CPAP cell [Murugan 2010]; C-643 cell [Murugan 2010]; FB-1 cell [Murugan 2010]; FTC-133 cell [Murugan 2010]; HTh-7 cell [Murugan 2010]; HTh-74 cell [Murugan 2010]; KAT-18 cell [Murugan 2010]; OCUT-1 cell [Murugan 2010]; OCUT-2 cell [Murugan 2010]; SW-1736 cell [Murugan 2010]; thyroid cancer cell [Murugan 2010]; thyroid cancer cell line (K1 cell) [Murugan 2010]; thyroid cancer cell line (K5 cell) [Murugan 2010]; glioma cell (progressive gliomas) [Lopez 2010]; melanoma cell [Lopez 2010]; PC-3 cell [Kim 2010]; B-cell acute lymphoblastic leukemia cell [Kang 2009]; breast carcinoma cell [Kang 2009]; colonic carcinoma cell [Kang 2009]; esophageal cancer cell [Kang 2009]; glioblastoma cell [Kang 2009, Zhao 2009]; glioma cell [Kang 2009, Sanson 2009, Gross 2010, Labussiere 2010, Kim 2013]; hepatoma cell [Kang 2009]; kidney carcinoma cell [Kang 2009]; leukemia cell (acute) [Kang 2009]; lung carcinoma cell [Kang 2009]; meningioma cell (malignant) [Kang 2009]; mesothelioma cell [Kang 2009]; myeloma cell (multiple) [Kang 2009]; ovary carcinoma cell [Kang 2009]; prostate adenocarcinoma cell [Kang 2009]; prostate carcinoma cell [Kang 2009]; skin carcinoma cell [Kang 2009]; stomach carcinoma cell [Kang 2009]; urinary bladder carcinoma cell [Kang 2009]; uterine cervix carcinoma cell [Kang 2009]; glioblastoma cell (multiforme tumors) [Gross 2010]; bone marrow [Andrulis 2010]; glioblastoma cell (of secondary glioblastomas) [Dang 2009]; glioma cell (of grade II-III gliomas) [Dang 2009]; brain tumor cell (IDH1) [Zhao 2009]; glioma cell (IDH1, diffuse gliomas graded II-IV) [Zhao 2009]; A-172 cell [Kim 2013]; HT-1080 cell [Luna 2020]; A-498 cell [Jakob 2018]
Post-translational modification in Homo sapiens: glutathionylation (Cys269 of IDPc is a target for S-glutathionylation, this modification is reversed by dithiothreitol as well as enzymatically by cytosolic glutaredoxin in the presence of glutathione. Glutathionylated IDPc is significantly less susceptible than native protein to peptide fragmentation by reactive oxygen species and proteolytic digestion. Glutathionylation may play a protective role in the degradation of protein through the structural alterations of IDPc.) [Shin 2009]; acetylation (SIRT3 deacetylates isoform IDH2) [Smolkova 2020]
Variants in Homo sapiens: C269S (activity of the C269S mutant is not affected by glutathione disulfide and no glutathionylated IDPc is observed with 5 mM glutathione disulfide confirming that Cys269 is a target of IDPc glutathionylation) [Shin 2009]; C379S (glutathionylation of the C379S mutant is similar to that of wild type enzyme) [Shin 2009]; G123R (site-directed mutagenesis, mutation is located in the catalytic domain, the mutant shows reduced activity compared to the wild-type enzyme) [Murugan 2010]; R132H (site-directed mutagenesis, the mutant shows reduced activity compared to the wild-type enzyme) [Murugan 2010]; R132C (naturally occuring mutation of IDH1 in melanoma metastasis of the lung) [Lopez 2010]; R132X (naturally occuring mutation of IDH1 in metastatic brain tumors) [Lopez 2010]; R172X (naturally occuring mutations of IDH2 in metastatic brain tumors) [Lopez 2010]; C269S (site-directed mutagenesis, is not sensitive to inhibition by Cd2+ in contrast to the wild-type enzyme) [Shin 2010]; C379S (site-directed mutagenesis, is inhibited by Cd2+ in a similar manner to the wild-type) [Shin 2010]; transfection of HEK-293 cells with an IDPc small interfering RNA significantly decreases the activity of IDPc and enhances cellular susceptibility to cadmium-induced apoptosis as indicated by the morphological evidence of apoptosis, DNA fragmentation and condensation, cellular redox status, mitochondria redox status and function, and the modulation of apoptotic marker proteins, overview. DNA fragmentation is enhanced in IDPc siRNA-transfected HEK293 cells compared to control cells upon exposure to cadmium [Shin 2010]; siRNA-mediated knockdown of IDPm suppresses hypoxia-induced stimulation of HIF-1alpha protein expression in PC-3 human prostate cancer cells. Treatment with the 26S proteasome inhibitor MG132 fails to abrogate the suppression of HIF-1alpha accumulation induced by IDPm knockdown, whereas HIF-1alpha levels are reduced by cycloheximide treatment in both control and IDPm siRNA-transfected cells [Kim 2010]; mutational analysis of IDH1 codon 132 in 1185 cancer samples, overview [Kang 2009]; R132C (naturally occuring IDH1 mutation) [Kang 2009]; R132G (naturally occuring IDH1 mutation) [Kang 2009]; R132H (naturally occuring IDH1 mutation) [Kang 2009]; R132L (naturally occuring IDH1 mutation) [Kang 2009]; R132S (naturally occuring IDH1 mutation) [Kang 2009]; R132V (naturally occuring IDH1 mutation) [Kang 2009]; 1p19q deletion correlates with pure oligodendrogliomas [Sanson 2009]
Variants in Homo sapiens: R132C (naturally occuring mutation C394T, genotyping in glioma samples, overview) [Sanson 2009]; R132G (naturally occuring mutation C394G, genotyping in glioma samples, overview) [Sanson 2009]; R132H (naturally occuring mutation G395A, genotyping in glioma samples, overview) [Sanson 2009]; R132L (naturally occuring mutation G395T, genotyping in glioma samples, overview) [Sanson 2009]; R132S (naturally occuring mutation C394A, genotyping in glioma samples, overview) [Sanson 2009]; R132C (IDH1 R132 mutations cause production and accumulation of 2-hydroxyglutarate in acute myelogenous leukemia cells. The mutation reduces the affinity for isocitrate, and increases the affinity for NADPH and 2-oxoglutarate, preventing the oxidative decarboxylation of isocitrate to 2-oxoglutarate, and facilitating the conversion of 2-oxoglutarate to 2-hydroxyglutarate) [Gross 2010]; R132G (IDH1 R132 mutations cause production and accumulation of 2-hydroxyglutarate in acute myelogenous leukemia cells) [Gross 2010]; R132H (IDH1 R132 mutations cause production and accumulation of 2-hydroxyglutarate in acute myelogenous leukemia cells) [Gross 2010]; R172K (IDH2 R172 mutation causes production and accumulation of 2-hydroxyglutarate in acute myelogenous leukemia cells) [Gross 2010]; R132H (naturally occuring mutation in myelodysplastic syndrome preceding acute myeloid leukemia. R132H alteration can be detected by immunohistochemistry using R132H mutation-specific antibodies, overview) [Andrulis 2010]; R132H (naturally occuring mutant of IDH1, the mutation causes loss in binding affinity for both isocitrate and MgCl2 along with a 1000fold decrease in catalytic turnover. The mutant IDH1 directly converts 2-oxoglutarate to 2-hydroxyglutarate, that rapidly accumulates in the medium of cells expressing R132H mutant IDH1, metabolite profiling in comparison to the wild-type IDH1, overview. Mutation to histidine results in a significant shift in position of the highly conserved residues Y139 from the A subunit and K212' from the B subunit both of which are thought to be critical for catalysis by this enzyme family. exchange of Arg132 to His affects the conformation equilibrium and the reorganization of the active-site. Also, not only the expected loss of key salt-bridge interactions between the guanidinium of R132 and the alpha/beta carboxylates of isocitrate, as well as changes in the network that coordinates the metal ion, but also an unexpected reorganization of the active-site, structure analyis, overview) [Dang 2009]
Variants in Homo sapiens: analysis of IDH1 mutations in chromosome 19, 1p19q, and prognostic impact in glioma patients, overview [Labussiere 2010]; two independent short hairpin RNAs decrease IDH1 mRNA by more than 75% and reduce cellular 2-oxoglutarate levels by up to 50% [Zhao 2009]; R132C (naturally occuring mutation of IDH1, results in 60fold increased Km for isocitrate compared to the wild-type IDH1) [Zhao 2009]; R132H (naturally occuring mutation of IDH1, results in 94fold increased Km for isocitrate compared to the wild-type IDH1) [Zhao 2009]; R132S (naturally occuring mutation of IDH1, results in 70fold increased Km for isocitrate compared to the wild-type IDH1) [Zhao 2009]; R132X (identification of frequent IDH1 mutations in grade II and IV diffuse gliomas reducing the produciton of NADPH. Forced expression of mutant IDH1 in cultured cells reduces formation of the enzyme product, 2-oxoglutarate, and increases the levels of hypoxia-inducible factor subunit HIF-1alpha, a transcription factor that facilitates tumor growth when oxygen is low and whose stability is regulated by 2-oxoglutarate. IDH1 normally functions as a homodimer, we hypothesized that the mutant IDH1 molecules in tumor cells form heterodimers with wild-type molecules and, in so doing, dominantly inhibit the activity of wild-type IDH1) [Zhao 2009]; enzyme IPDM silencing by siRNA in A-172 cells [Kim 2013]; R132H (site-directed mutagenesis) [Davis 2014]; D273L (the mutant exhibits an about 170fold decrease in catalytic efficiency, driven by a 5.4fold decrease in kcat and 31fold increase in Km as compared to the wild type enzyme) [Luna 2020]; D273L/R132H (catalytically inactive) [Luna 2020]; D273N (the mutant has a more than 500fold decrease in kcat/Km, driven primarily through more than 300fold increase in Km as compared to the wild type enzyme) [Luna 2020]; D273N/R132H (catalytically inactive) [Luna 2020]; D273S (the mutant exhibits adecrease in catalytic efficiency, driven by a 2.5fold decrease in kcat and 200fold increase in Km as compared to the wild type enzyme) [Luna 2020]; D273S/R132H (catalytically inactive) [Luna 2020]; K217M (the mutant shows reduced catalytic efficiency as compared to the wild type enzym) [Luna 2020]; K217Q (the mutant shows reduced catalytic efficiency as compared to the wild type enzym) [Luna 2020]; R132H (the mutant catalyzes the conversion of 2-oxoglutarate plus NADPH to D-2-hydroxyglutarate) [Luna 2020]; A134D (the mutant shows severely reduced catalytic efficiency compared to the wild type enzyme) [Avellaneda Matteo 2017]

References:
[Seelig 1978] Seelig, G.F.; Colman, R.F. Characterization of the physicochemical and catalytic properties of human heart NADP-dependent isocitrate dehydrogenase (1978), Arch. Biochem. Biophys., 188, 394-409.
[Yang 2004] Yang, J.H.; Yang, E.S.; Park, J.W. Inactivation of NADP+-dependent isocitrate dehydrogenase by lipid peroxidation products (2004), Free Radic. Res., 38, 241-249.
[Xu 2004] Xu, X.; Zhao, J.; Xu, Z.; Peng, B.; Huang, Q.; Arnold, E.; Ding, J. Structures of human cytosolic NADP-dependent isocitrate dehydrogenase reveal a novel self-regulatory mechanism of activity (2004), J. Biol. Chem., 279, 33946-33957.
[Shin 2008] Shin, S.W.; Kil, I.S.; Park, J.W. Silencing of mitochondrial NADP+-dependent isocitrate dehydrogenase by small interfering RNA enhances heat shock-induced apoptosis (2008), Biochem. Biophys. Res. Commun., 366, 1012-1018.
[Yang 2008] Yang, E.S.; Lee, J.H.; Park, J.W. Ethanol induces peroxynitrite-mediated toxicity through inactivation of NADP(+)-dependent isocitrate dehydrogenase and superoxide dismutase (2008), Biochimie, 90, 1316-1324.
[Kil 2007] Kil, I.S.; Kim, S.Y.; Lee, S.J.; Park, J.W. Small interfering RNA-mediated silencing of mitochondrial NADP+-dependent isocitrate dehydrogenase enhances the sensitivity of HeLa cells toward tumor necrosis factor-alpha and anticancer drugs (2007), Free Radic. Biol. Med., 43, 1197-1207.
[Park 2008] Park, S.Y.; Lee, S.M.; Shin, S.W.; Park, J.W. Inactivation of mitochondrial NADP+-dependent isocitrate dehydrogenase by hypochlorous acid (2008), Free Radic. Res., 42, 467-473.
[Lee 2007] Lee, J.H.; Kim, S.Y.; Kil, I.S.; Park, J.W. Regulation of ionizing radiation-induced apoptosis by mitochondrial NADP+-dependent isocitrate dehydrogenase (2007), J. Biol. Chem., 282, 13385-13394.
[Lee 2009] Lee, S.M.; Park, S.Y.; Shin, S.W.; Kil, I.S.; Yang, E.S.; Park, J.W. Silencing of cytosolic NADP(+)-dependent isocitrate dehydrogenase by small interfering RNA enhances the sensitivity of HeLa cells toward staurosporine (2009), Free Radic. Res., 43, 165-173.
[Shin 2009] Shin, S.W.; Oh, C.J.; Kil, I.S.; Park, J.W. Glutathionylation regulates cytosolic NADP+-dependent isocitrate dehydrogenase activity (2009), Free Radic. Res., 43, 409-416.
[Murugan 2010] Murugan, A.K.; Bojdani, E.; Xing, M. Identification and functional characterization of isocitrate dehydrogenase 1 (IDH1) mutations in thyroid cancer (2010), Biochem. Biophys. Res. Commun., 393, 555-559.
[Lopez 2010] Lopez, G.Y.; Reitman, Z.J.; Solomon, D.; Waldman, T.; Bigner, D.D.; McLendon, R.E.; Rosenberg, S.A.; Samuels, Y.; Yan, H. IDH1(R132) mutation identified in one human melanoma metastasis, but not correlated with metastases to the brain (2010), Biochem. Biophys. Res. Commun., 398, 585-587.
[Shin 2010] Shin, S.W.; Kil, I.S.; Park, J.W. Cytosolic NADP(+)-dependent isocitrate dehydrogenase regulates cadmium-induced apoptosis (2010), Biochem. Pharmacol., 79, 1072-1080.
[Kim 2010] Kim, S.Y.; Park, J.W. Modulation of hypoxia-inducible factor-1alpha expression by mitochondrial NADP+-dependent isocitrate dehydrogenase (2010), Biochimie, 92, 908-913.
[Kil 2010] Kil, I.S.; Chung, K.H.; Park, J.W. Silencing of mitochondrial NADP+-dependent isocitrate dehydrogenase gene enhances selenite-induced apoptosis (2010), Free Radic. Res., 44, 332-339.
[Kang 2009] Kang, M.R.; Kim, M.S.; Oh, J.E.; Kim, Y.R.; Song, S.Y.; Seo, S.I.; Lee, J.Y.; Yoo, N.J.; Lee, S.H. Mutational analysis of IDH1 codon 132 in glioblastomas and other common cancers (2009), Int. J. Cancer, 125, 353-355.
[Sanson 2009] Sanson, M.; Marie, Y.; Paris, S.; Idbaih, A.; Laffaire, J.; Ducray, F.; El Hallani, S.; Boisselier, B.; Mokhtari, K.; Hoang-Xuan, K.; Delattre, J.Y. Isocitrate dehydrogenase 1 codon 132 mutation is an important prognostic biomarker in gliomas (2009), J. Clin. Oncol., 27, 4150-4154.
[Gross 2010] Gross, S.; Cairns, R.A.; Minden, M.D.; Driggers, E.M.; Bittinger, M.A.; Jang, H.G.; Sasaki, M.; Jin, S.; Schenkein, D.P.; Su, S.M.; Dang, L.; Fantin, V.R.; Mak, T.W. Cancer-associated metabolite 2-hydroxyglutarate accumulates in acute myelogenous leukemia with isocitrate dehydrogenase 1 and 2 mutations (2010), J. Exp. Med., 207, 339-344.
[Andrulis 2010] Andrulis, M.; Capper, D.; Luft, T.; Hartmann, C.; Zentgraf, H.; von Deimling, A. Detection of isocitrate dehydrogenase 1 mutation R132H in myelodysplastic syndrome by mutation-specific antibody and direct sequencing (2010), Leuk. Res., 34, 1091-1093.
[Dang 2009] Dang, L.; White, D.W.; Gross, S.; Bennett, B.D.; Bittinger, M.A.; Driggers, E.M.; Fantin, V.R.; Jang, H.G.; Jin, S.; Keenan, M.C.; Marks, K.M.; Prins, R.M.; Ward, P.S.; Yen, K.E.; Liau, L.M.; Rabinowitz, J.D.; Cantley, L.C.; Thompson, C.B.; Vander Heiden, M.G.; Su, S.M. Cancer-associated IDH1 mutations produce 2-hydroxyglutarate (2009), Nature, 462, 739-744.
[Labussiere 2010] Labussiere, M.; Idbaih, A.; Wang, X.W.; Marie, Y.; Boisselier, B.; Falet, C.; Paris, S.; Laffaire, J.; Carpentier, C.; Criniere, E.; Ducray, F.; El Hallani, S.; Mokhtari, K.; Hoang-Xuan, K.; Delattre, J.Y.; Sanson, M. All the 1p19q codeleted gliomas are mutated on IDH1 or IDH2 (2010), Neurology, 74, 1886-1890.
[Zhao 2009] Zhao, S.; Lin, Y.; Xu, W.; Jiang, W.; Zha, Z.; Wang, P.; Yu, W.; Li, Z.; Gong, L.; Peng, Y.; Ding, J.; Lei, Q.; Guan, K.L.; Xiong, Y. Glioma-derived mutations in IDH1 dominantly inhibit IDH1 catalytic activity and induce HIF-1alpha (2009), Science, 324, 261-265.
[Neves 2016] Neves, R.; Fernandes, P.; Ramos, M. Unveiling the catalytic mechanism of NADP+-dependent isocitrate dehydrogenase with QM/MM calculations (2016), ACS Catal., 6, 357-368.
[Kim 2013] Kim, S.Y.; Yoo, Y.H.; Park, J.W. Silencing of mitochondrial NADP+-dependent isocitrate dehydrogenase gene enhances glioma radiosensitivity (2013), Biochem. Biophys. Res. Commun., 433, 260-265.
[Prasad 2014] Prasad, U.V.; Swarupa, V.; Yeswanth, S.; Kumar, P.S.; Kumar, E.S.; Reddy, K.M.; Kumar, Y.N.; Rani, V.J.; Chaudhary, A.; Sarma, P.V. Structural and functional analysis of Staphylococcus aureus NADP-dependent IDH and its comparison with bacterial and human NADP-dependent IDH (2014), Bioinformation, 10, 81-86.
[Davis 2014] Davis, M.I.; Gross, S.; Shen, M.; Straley, K.S.; Pragani, R.; Lea, W.A.; Popovici-Muller, J.; DeLaBarre, B.; Artin, E.; Thorne, N.; Auld, D.S.; Li, Z.; Dang, L.; Boxer, M.B.; Simeonov, A. Biochemical, cellular, and biophysical characterization of a potent inhibitor of mutant isocitrate dehydrogenase IDH1 (2014), J. Biol. Chem., 289, 13717-13725.
[Suga 2016] Suga, K.; Hamasaki, A.; Chinzaka, J.; Umakoshi, H. Liposomes modified with cardiolipin can act as a platform to regulate the potential flux of NADP (2016), Metab. Eng. Commun., 3, 8-14.
[Luna 2020] Luna, L.A.; Lesecq, Z.; White, K.A.; Hoang, A.; Scott, D.A.; Zagnitko, O.; Bobkov, A.A.; Barber, D.L.; Schiffer, J.M.; Isom, D.G.; Sohl, C.D. An acidic residue buried in the dimer interface of isocitrate dehydrogenase 1 (IDH1) helps regulate catalysis and pH sensitivity (2020), Biochem. J., 477, 2999-3018 .
[Avellaneda Matteo 2017] Avellaneda Matteo, D.; Grunseth, A.J.; Gonzalez, E.R.; Anselmo, S.L.; Kennedy, M.A.; Moman, P.; Scott, D.A.; Hoang, A.; Sohl, C.D. Molecular mechanisms of isocitrate dehydrogenase 1 (IDH1) mutations identified in tumors The role of size and hydrophobicity at residue 132 on catalytic efficiency (2017), J. Biol. Chem., 292, 7971-7983 .
[Jakob 2018] Jakob, C.G.; Upadhyay, A.K.; Donner, P.L.; Nicholl, E.; Addo, S.N.; Qiu, W.; Ling, C.; Gopalakrishnan, S.M.; Torrent, M.; Cepa, S.P.; Shanley, J.; Shoemaker, A.R.; Sun, C.C.; Vasudevan, A.; Woller, K.R.; Shotwell, J.B.; Shaw, B.; Bian, Z.; Hutti, J.E. Novel modes of inhibition of wild-type isocitrate dehydrogenase 1 (IDH1) Direct covalent modification of His315 (2018), J. Med. Chem., 61, 6647-6657 .
[Smolkova 2020] Smolkova, K.; Spackova, J.; Gotvaldova, K.; Dvorak, A.; Krenkova, A.; Hubalek, M.; Holendova, B.; Vitek, L.; Jezek, P. SIRT3 and GCN5L regulation of NADP+- and NADPH-driven reactions of mitochondrial isocitrate dehydrogenase IDH2 (2020), Sci. Rep., 10, 8677 .